C1qtnf5 (MGI:MGI:2385958)
Organism: Mus musculus
Type: Gene Ontology causal activity model

Annotated activities:
- C1qtnf5 has identical protein binding [PMID 18783346]
- C1qtnf5 acts causally upstream of or within inner ear development [PMID 21795542]
- C1qtnf5 acts causally upstream of or within protein secretion [PMID 17122142]
Other statements:
- C1qtnf5 (located in apical plasma membrane (part of ciliary body; part of pigmented ciliary epithelial cell)) [PMID 17122142]
- C1qtnf5 (located in apical plasma membrane (part of non-pigmented ciliary epithelial cell; part of ciliary body)) [PMID 17122142]
- C1qtnf5 (located in bicellular tight junction (part of pigmented retinal epithelium)) [PMID 17122142]
- C1qtnf5 (located in cell projection (part of pigmented retinal epithelium)) [PMID 17122142]
- C1qtnf5 (located in extracellular region (part of serum)) [PMID 18783346]
- C1qtnf5 (located in extracellular region) [PMID 17122142]
- C1qtnf5 (located in lateral plasma membrane (part of ciliary epithelium; part of pigmented ciliary epithelial cell)) [PMID 17122142]
- C1qtnf5 (located in membrane) [PMID 17122142]
- C1qtnf5 (located in plasma membrane (part of lens; part of epithelial cell)) [PMID 17122142]
- C1qtnf5 (located in plasma membrane (part of pigmented retinal epithelium)) [PMID 17122142]
- C1qtnf5 (located in transport vesicle (part of ciliary epithelium)) [PMID 17122142]
- C1qtnf5 (located in transport vesicle (part of pigmented retinal epithelium)) [PMID 17122142]
- C1qtnf5 (part of protein-containing complex (part of serum)) [PMID 18783346]